Network: HPV E7 to p300-p21-Cell cycle G1/S
KEGG network element N00372, Homo sapiens
Type: Pathogen

Definition:
E7 -> ATM

Steps:
1. E7 (Alphapapillomavirus protein E7) activates ATM.

Perturbants:
- K21809 (E7)  E7; HPV protein E7

Genes:
- ATM; ATM serine/threonine kinase (GeneID 472)

Network maps:
- Human papillomavirus (HPV) (nt06166)

Pathways:
- Human papillomavirus infection (hsa05165)

Diseases:
- Cervical cancer (H00030)

References:
- Pang CL and Thierry F. Human papillomavirus proteins as prospective therapeutic targets. Microb Pathog 58:55-65 (2013) doi:10.1016/j.micpath.2012.11.002
- De Marco F. Oxidative stress and HPV carcinogenesis. Viruses 5:708-31 (2013) doi:10.3390/v5020708
- Wieringa HW et al. Breaking the DNA damage response to improve cervical cancer treatment. Cancer Treat Rev 42:30-40 (2016) doi:10.1016/j.ctrv.2015.11.008
